Organism: Homo sapiens

Receptors in cell-cell communication lists:
- TSHR (Thyrotropin receptor): listed by Baccin 2019 (via LIANA), CellTalkDB, Cellinker (via LIANA), ConnectomeDB2025, LIANA consensus, LRdb, NicheNet v1, NicheNet v2, OmniPath ligrecextra, Ramilowski 2015, connectomeDB2020, iTALK; secreted ligand; literature supported; stimulation; PMID 12045258
- EPHA6 (Ephrin type-A receptor 6): listed by CellPhoneDB (via LIANA), CellTalkDB, LIANA consensus, NicheNet v1, NicheNet v2; predicted; PMID 32103204
- ADGRV1 (Adhesion G protein-coupled receptor V1): listed by CellPhoneDB (via LIANA), LIANA consensus, NicheNet v1; predicted
- FAT1 (Protocadherin Fat 1): listed by NicheNet v1; predicted
- GPR1: listed by NicheNet v1; predicted
- INPP5K (Inositol polyphosphate 5-phosphatase K): listed by NicheNet v1; predicted
- PLXNA2 (Plexin-A2): listed by NicheNet v1; predicted

Ligand: GPHA2
Protein name: Glycoprotein hormone alpha-2